nesprin-4
KEGG ortholog K23401
Symbol: SYNE4

Diseases
* Deafness, autosomal recessive (H00605)

Functional classification
* KEGG Orthology (KO) > Brite Hierarchies > Protein families: genetic information processing > Chromosome and associated proteins
* Chromosome and associated proteins > Eukaryotic type > Centrosome formation proteins > LINC complex

Genes in model organisms
* Homo sapiens (human): SYNE4
* Mus musculus (house mouse): Syne4
* Rattus norvegicus (rat): Syne4

References
* Horn HF et al. The LINC complex is essential for hearing. J Clin Invest 123:740-50 (2013) doi:10.1172/JCI66911
